Signed pathway graph from Reactome. Organism: Homo sapiens.

ATP activates or gives rise to (+) PIP3; Active PKC theta bound to DAG; Phosphorylated Bcl10 bound to CARMA1 and RIP2; IKK complex with phosphorylated IKK beta; PKC theta (opened conformation) bound to DAG; Activated CARMA1; ADP
NFKBIA is released or formed from ATP, IkB(alpha):NF-kB complex
Inhibitor of KappaB kinase (IKK) Complex activates or gives rise to (+) IKK complex with phosphorylated IKK beta; ADP
Antigen-bearing MHC Class II :TCR complex:CD4: Lck phosphorylated at Tyr394 activates or gives rise to (+) PKC theta (opened conformation) bound to DAG
PDK1 bound to either PIP3 or PI(3,4)P2 is a complex of PDPK1, PI(3,4)P2
PDK1 bound to either PIP3 or PI(3,4)P2 activates or gives rise to (+) Active PKC theta bound to DAG
CARMA1 bound to PDK1 is a complex of PDK1 bound to either PIP3 or PI(3,4)P2, CARD11
CARMA1 bound to PDK1 activates or gives rise to (+) Activated CARMA1; ADP
CARMA1 trimer is a complex of CARD11, Activated CARMA1
Bcl10 bound to CARMA1 is a complex of CARMA1 trimer, BCL10
Bcl10 bound to CARMA1 activates or gives rise to (+) Phosphorylated Bcl10 bound to CARMA1 and RIP2; ADP
Bcl10 trimer bound to CARMA1 trimer is a complex of BCL10, Phosphorylated Bcl10 bound to CARMA1 and RIP2
MALT1 trimer bound to Bcl10 and CARMA1 trimer is a complex of MALT1 trimer, Bcl10 trimer bound to CARMA1 trimer
PTEN (Mg2+ cofactor) activates or gives rise to (+) PIP2
RIPK2 activates or gives rise to (+) ADP
TRAF6 trimer bound to CBM complex is a complex of TRAF6, MALT1 trimer bound to Bcl10 and CARMA1 trimer
Ubc13/Uev1A complex is a complex of IKK complex with phosphorylated IKK beta, UniProt:P62988 RPS27A subunit 1 76 1-76, TRAF6 trimer bound to CBM complex, Ubc13/Uev1A complex
Ub-TRAF6 trimer bound to CBM complex is a complex of UniProt:P62988 RPS27A subunit 1 76 1-76, TRAF6 trimer bound to CBM complex, Ubc13/Uev1A complex
TAK1/TAB2 complex bound to TRAF6/CBM complex is a complex of Ub-TRAF6 trimer bound to CBM complex, TAB2/TAK1 complex, ATP
TAK1/TAB2 complex bound to TRAF6/CBM complex activates or gives rise to (+) ADP
IKK complex with Ub-NEMO is a complex of Ub-TRAF6 trimer bound to CBM complex, UniProt:P62988 RPS27A subunit 1 76 1-76, Ubc13/Uev1A complex, IKK complex with phosphorylated IKK beta
NF-kB complex is a complex of IKK complex with Ub-NEMO, ATP, IkB(alpha):NF-kB complex
PI3K bound to TRAT is a complex of TRAT1, PI3K
PI3K bound to TRAT activates or gives rise to (+) ADP
UniProt:Q92835 INPP5D subunit 1 1189 1-1189 activates or gives rise to (+) PPi
Inactive PKC theta bound to DAG is a complex of PRKCQ, diacylglycerols
Inactive PKC theta bound to DAG activates or gives rise to (+) ADP; PKC theta (opened conformation) bound to DAG
PKC theta (opened conformation) bound to DAG activates or gives rise to (+) ADP; Active PKC theta bound to DAG
Active PKC theta bound to DAG activates or gives rise to (+) ADP
PIP3 activates or gives rise to (+) ChEBI:16152 1-phosphatidyl-1D-myo-inositol 3,4-bisphosphates; PPi; PIP2
PIP2 activates or gives rise to (+) PIP3; ADP
ADP is released or formed from IkB(alpha):NF-kB complex, Ub-TRAF6 trimer bound to CBM complex, TAB2/TAK1 complex, ATP

Genes (15): BCL10, CARD11, CD4, INPP5D, MALT1, NFKBIA, PDK1, PDPK1, PRKCQ, PTEN, RIPK2, RPS27A, TAB2, TRAF6, TRAT1

Pathway: Downstream TCR signaling